MNXR188019: 4-hydroxysphinganine N-acyltransferase

Reaction: (4R)-hydroxysphinganine + a very-long-chain fatty acyl-CoA = Phytoceramides + CoA
Not balanced or not checked.

The same reaction in each source database:
- ModelSEED rxn48464 (4-hydroxysphinganine N-acyltransferase): Phytosphingosine + VERY-LONG-CHAIN-FATTY-ACYL-COA = CoA + H+ + Phytoceramides
